LYPD8: pathway-derived functional interactions
Reactome functional interaction network. Organism: Homo sapiens.

LYPD8 is acted on by [catalysis] GPLD1.